Scnn1a (MGI:MGI:101782)
GO-CAM causal activity model. Organism: Mus musculus.

Annotated activities:
- Scnn1a has WW domain binding [physical interaction: PMID 10212229]
- Scnn1a has WW domain binding; input Nedd4 [physical interaction: PMID 10212229]
- Scnn1a acts causally upstream of or within sodium ion transport [genetic interaction: PMID 16941024]
- Scnn1a has not ligand-gated calcium channel activity [author statement supported by traceable reference: PMID 38123150]
- Scnn1a has sodium channel activity [genetic interaction: PMID 17715136]
Other statements:
- Scnn1a (contributes to sodium channel activity) [direct assay: PMID 16941024]
- Scnn1a (located in cytosol (part of metanephros)) [direct assay: PMID 21413931]
- Scnn1a (located in external side of plasma membrane) [direct assay: PMID 17715136]
- Scnn1a (located in membrane (part of metanephros)) [direct assay: PMID 21413931]
- Scnn1a (located in membrane) [direct assay: PMID 10409305]
- Scnn1a (located in membrane) [direct assay: PMID 17715136]
- Scnn1a (part of sodium channel complex) [genetic interaction: PMID 17715136]